Rpl15: innate immunity interactions
Curated in InnateDB. Organism: Mus musculus.

Eed physically associates with Rpl15 (physical association). coimmunoprecipitation, stem cell, embryo, PMID 24457600